EC 2.4.1.145: alpha-1,3-mannosyl-glycoprotein 4-beta-N-acetylglucosaminyltransferase (BRENDA)
Reaction: UDP-N-acetyl-D-glucosamine + 3-(2-[N-acetyl-beta-D-glucosaminyl]-alpha-D-mannosyl)-beta-D-mannosyl-R = UDP + 3-(2,4-bis[N-acetyl-beta-D-glucosaminyl]-alpha-D-mannosyl)-beta-D-mannosyl-R
Class: Transferases > Glycosyltransferases > Hexosyltransferases
Synonyms: (GnT)-IVa, (GnT)-IVb, alpha-1,3-mannosylglycoprotein beta-1,4-N-acetylglucosaminyltransferase, alpha1,3-mannosyl-beta1,4-N-acetylglucosaminyltransferase IV, beta-acetylglucosaminyltransferase IV, GlcNAcTase-IV, GnT IV, GnT-IVa, GnT-IVb, GnTIVa, Mgat4a, Mgat4b, N-acetylglucosaminyltransferase IV, N-acetylglucosaminyltransferase IVa, N-acetylglucosaminyltransferase-IV, N-acetylglucosaminyltransferase-IVa, N-acetylglucosaminyltransferase-IVb, N-glycosyl-oligosaccharide-glycoprotein N-acetylglucosaminyltransferase IV, uridine diphosphoacetylglucosamine-glycopeptide beta4-acetylglucosaminyltransferase IV
KEGG pathways: N-Glycan biosynthesis; Various types of N-glycan biosynthesis
MetaCyc pathways: complex N-linked glycan biosynthesis (vertebrates)

Schachter, H.; Brockhausen, I.; Hull, E. High-performance liquid chromatography assays for N-acetylglucosaminyltransferases involved in N- and O-glycan synthesis (1989), Methods Enzymol., 179, 351-397.
Organisms: Gallus gallus
Substrates and products: UDP-N-acetyl-D-glucosamine + 3-(2-[N-acetyl-beta-D-glucosaminyl]-alpha-D-mannosyl)-beta-D-mannosyl-R -> UDP + 3-(2,4-bis[N-acetyl-beta-D-glucosaminyl]-alpha-D-mannosyl)-beta-D-mannosyl-R
Metals and ions: Mn2+
Localisation: membrane
Source tissue: oviduct
Temperature optimum: 37 °C (assay at)
Storage: -20°C, crude microsomal preparation, several months in detergent-free buffer
Purification: partial

Gleeson, P.A.; Schachter, H. Control of glycoprotein synthesis (1983), J. Biol. Chem., 258, 6162-6173.
Organisms: Gallus gallus
Natural substrates and products: UDP-N-acetyl-D-glucosamine + 3-(2-[N-acetyl-beta-D-glucosaminyl]-alpha-D-mannosyl)-beta-D-mannosyl-R -> UDP + 3-(2,4-bis[N-acetyl-beta-D-glucosaminyl]-alpha-D-mannosyl)-beta-D-mannosyl-R
Substrates and products: UDP-N-acetyl-D-glucosamine + 3-(2-[N-acetyl-beta-D-glucosaminyl]-alpha-D-mannosyl)-beta-D-mannosyl-R -> UDP + 3-(2,4-bis[N-acetyl-beta-D-glucosaminyl]-alpha-D-mannosyl)-beta-D-mannosyl-R (maximal activity requires the presence of both terminal beta-1,2-linked N-acetylglucosamine residues in the substrate); UDP-N-acetyl-D-glucosamine + 3-(2-[N-acetyl-beta-D-glucosaminyl]-alpha-D-mannosyl)-beta-D-mannosyl-R -> UDP + 3-(2,4-bis[N-acetyl-beta-D-glucosaminyl]-alpha-D-mannosyl)-beta-D-mannosyl-R (R represents the remainder of the N-oligosaccharide in the glycoprotein acceptor, the enzyme adds N-cetylglucosamine in beta-1,4-linkage to the alpha-1,3-linked mannosyl residues of the trimannosyl core of N-glycosyloligosaccharides)
Activators (+): Triton X-100 (maximum activation at 0.125%)
Specific activity: activities for different glycopeptides as acceptors
Localisation: membrane
Source tissue: oviduct
pH optimum: 7 (in presence of 0.625% Triton X-100)
pH range: 6.5-7.5 (depends on Triton X-100 concentration)
Temperature optimum: 37 °C (assay at)
Purification: partial

Taniguchi, N.; Nishikawa, A.; Fujii, S.; Gu, J. Glycosyltransferase assays using pyridylaminated acceptors: N-acetylglucosaminyltransferase III, IV, and V (1989), Methods Enzymol., 179, 397-408.
Organisms: Rattus norvegicus
Substrates and products: UDP-N-acetyl-alpha-D-glucosamine + pyridylaminated acceptor substrate -> ?; UDP-N-acetyl-D-glucosamine + 3-(2-[N-acetyl-beta-D-glucosaminyl]-alpha-D-mannosyl)-beta-D-mannosyl-R -> UDP + 3-(2,4-bis[N-acetyl-beta-D-glucosaminyl]-alpha-D-mannosyl)-beta-D-mannosyl-R (pyridylaminated sugar chain)
Metals and ions: Mn2+
KM: 3.4 mM for pyridylaminated acceptor substrate; 8.3 mM for UDP-N-acetylglucosamine (pyridylaminated acceptor substrate)
Source tissue: small intestine; spleen
pH optimum: 7.3
Temperature optimum: 37 °C (assay at)

Oguri, S.; Minowa, M.T.; Ihara, Y.; Taniguchi, N.; Ikenaga, H.; Takeuchi, M. Purification and characterization of UDP-N-acetylglucosamine: alpha1,3-D-mannoside beta1,4-N-acetylglucosaminyltransferase (N-acetylglucosaminyltransferase-IV) from bovine small intestine (1997), J. Biol. Chem., 272, 22721-22727.
Organisms: Bos taurus
Protein: MGAT4A (O77836)
Substrates and products: UDP-N-acetyl-D-glucosamine + 3-(2-[N-acetyl-beta-D-glucosaminyl]-alpha-D-mannosyl)-beta-D-mannosyl-R -> UDP + 3-(2,4-bis[N-acetyl-beta-D-glucosaminyl]-alpha-D-mannosyl)-beta-D-mannosyl-R (maximal activity requires the presence of both terminal beta-1,2-linked N-acetylglucosamine residues in the substrate)
Metals and ions: Co2+; Mg2+; Mn2+
Inhibitors (-): Cu2+; EDTA; Mn2+ (at high concentration); sugar nucleotides having the UDP moiety inhibit activity to different extent; UDP
Specific activity: 1.65 µmol/min/mg
Source tissue: small intestine
Post-translational modification: glycoprotein (Asn-linked sugar chains)
Subunits: monomer (1 * 58000, SDS-PAGE)
Molecular weight: 58000 Da (deduced from SDS-PAGE and gel filtration results)
pH optimum: 7.3
pH range: 7-8
Purification: Q-Sepharose and Cu2+ Sepharose chromatography, followed by UDP-hexanolamine-agarose affinity chomatography

Zhu, T.Y.; Chen, H.L.; Gu, J.X.; Zhang, Y.F.; Zhang, Y.K.; Zhang, R.A. Changes in N-acetylglucosaminyltransferase III, IV, and V in renal cell carcinoma (1997), J. Cancer Res. Clin. Oncol., 123, 296-299.
Organisms: Homo sapiens
Substrates and products: UDP-N-acetyl-D-glucosamine + 3-(2-[N-acetyl-beta-D-glucosaminyl]-alpha-D-mannosyl)-beta-D-mannosyl-R -> UDP + 3-(2,4-bis[N-acetyl-beta-D-glucosaminyl]-alpha-D-mannosyl)-beta-D-mannosyl-R
Specific activity: comparison between normal and malignant kidney cortex cells
Source tissue: kidney

Minowa, M.T.; Oguri, S.; Yoshida, A.; Hara, T.; Iwamatsu, A.; Ikenaga, H.; Takeuchi, M. cDNA cloning and expression of bovine UDP-N-acetylglucosamine: alpha1,3-D-mannoside beta1,4-N-acetylglucosaminyltransferase IV (1998), J. Biol. Chem., 273, 11556-11562.
Organisms: Bos taurus
Protein: MGAT4A (O77836)
Substrates and products: UDP-N-acetyl-D-glucosamine + 3-(2-[N-acetyl-beta-D-glucosaminyl]-alpha-D-mannosyl)-beta-D-mannosyl-R -> UDP + 3-(2,4-bis[N-acetyl-beta-D-glucosaminyl]-alpha-D-mannosyl)-beta-D-mannosyl-R
Post-translational modification: glycoprotein (Asn-linked sugar chains)
Molecular weight: 61610 Da (deduced from cDNA sequence)
Cloning: expression in COS-7 cells

Yoshida, A.; Minowa, M.T.; Takamatsu, S.; Hara, T.; Ikenaga, H.; Takeuchi, M. A novel second isoenzyme of the human UDP-N-acetylglucosamine:alpha1,3-D-mannoside beta1,4-N-acetylglucosaminyltransferase family: cDNA cloning, expression, and chromosomal assignment (1998), Glycoconjugate J., 15, 1115-1123.
Organisms: Homo sapiens
Protein: MGAT4B (Q9UQ53) (isozyme b)
Substrates and products: UDP-N-acetyl-D-glucosamine + 3-(2-[N-acetyl-beta-D-glucosaminyl]-alpha-D-mannosyl)-beta-D-mannosyl-R -> UDP + 3-(2,4-bis[N-acetyl-beta-D-glucosaminyl]-alpha-D-mannosyl)-beta-D-mannosyl-R
Specific activity: differences between isozymes expressed in COS7 cells
Molecular weight: 63200 Da (isozyme b, deduced from cDNA sequence)
Cloning: expression of the isozyme b in COS7 cells

Nan, B.C.; Shao, D.M.; Chen, H.L.; Huang, Y.; Gu, J.X.; Zhang, Y.B.; Wu, Z.G. Alteration of N-acetylglucosaminyltransferases in pancreatic carcinoma (1998), Glycoconjugate J., 15, 1033-1037.
Organisms: Homo sapiens
Substrates and products: UDP-N-acetyl-D-glucosamine + 3-(2-[N-acetyl-beta-D-glucosaminyl]-alpha-D-mannosyl)-beta-D-mannosyl-R -> UDP + 3-(2,4-bis[N-acetyl-beta-D-glucosaminyl]-alpha-D-mannosyl)-beta-D-mannosyl-R
Specific activity: comparison between normal and malignant pancreatic cells
Source tissue: pancreas

Yoshida, A.; Minowa, M.T.; Takamatsu, S.; Hara, T.; Oguri, S.; Ikenaga, H.; Takeuchi, M. Tissue specific expression and chromosomal mapping of a human UDP-N-acetylglucosamine:alpha1,3-D-mannoside beta1,4-N-acetylglucosaminyltransferase (1999), Glycobiology, 9, 303-310.
Organisms: Homo sapiens
Protein: MGAT4A (Q9UM21)
Substrates and products: UDP-N-acetyl-D-glucosamine + 3-(2-[N-acetyl-beta-D-glucosaminyl]-alpha-D-mannosyl)-beta-D-mannosyl-R -> UDP + 3-(2,4-bis[N-acetyl-beta-D-glucosaminyl]-alpha-D-mannosyl)-beta-D-mannosyl-R
Cloning: expression in COS7 cells

Takamatsu, S.; Oguri, S.; Minowa, M.T.; Yoshida, A.; Nakamura, K.; Takeuchi, M.; Kobata, A. Unusually high expression of N-acetylglucosaminyltransferase-IVa in human choriocarcinoma cell lines: a possible enzymatic basis of the formation of abnormal biantennary sugar chain (1999), Cancer Res., 59, 3949-3953.
Organisms: Homo sapiens
Substrates and products: UDP-N-acetyl-D-glucosamine + 3-(2-[N-acetyl-beta-D-glucosaminyl]-alpha-D-mannosyl)-beta-D-mannosyl-R -> UDP + 3-(2,4-bis[N-acetyl-beta-D-glucosaminyl]-alpha-D-mannosyl)-beta-D-mannosyl-R
Specific activity: comparison between normal and malignant chorionic cells
Source tissue: chorion

Takamatsu, S.; Inoue, N.; Katsumata, T.; Nakamura, K.; Fujibayashi, Y.; Takeuchi, M. The relationship between the branch-forming glycosyltransferases and cell surface sugar chain structures (2005), Biochemistry, 44, 6343-6349.
Organisms: Homo sapiens
Natural substrates and products: UDP-N-acetyl-D-glucosamine + 3-(2-[N-acetyl-beta-D-glucosaminyl]-alpha-D-mannosyl)-beta-D-mannosyl-R -> UDP + 3-(2,4-bis[N-acetyl-beta-D-glucosaminyl]-alpha-D-mannosyl)-beta-D-mannosyl-R (the enzyme is involved in the branch formation of Asn-linked sugar chains)
Source tissue: A-549 cell (low activity); BALL-1 cell; BeWo cell (high activity); Caco-2 cell (high activity); EoL-1 cell (low activity); HeLa-S3 cell (low activity); Hep-G2 cell (high activity); HMCB cell (low activity); HuO-3N1 cell (low activity); KU-812 cell; KU-812 cell (low activity); MOLT-4 cell (high activity); NAMALWA cell; OS-RC-2 cell; THP-1 cell
Application: synthesis (it is necessary to select appropriate host cell lines according to their glycosyltransferases activity balance to produce glycoproteins with an objective sugar chain structure. The descibed method of grouping cell lines according to their glycosyltransferases activity balance is useful to select appropriate host cells)
Names used: GlcNAcTase-IV; N-acetylglucosaminyltransferase-IV

Jin, X.L.; Liu, H.B.; Zhang, Y.; Wang, B.S.; Chen, H.L. Alteration in N -acetylglucosaminyltransferase activities and glycan structure in tissue and bile glycoproteins from extrahepatic bile duct carcinoma (2004), Glycoconj. J., 20, 399-406.
Organisms: Homo sapiens
Protein: patients with extrahepatic bile duct carcinoma
Application: medicine (enzyme activity in tissue from patients with extrahepatic bile duct carcinoma remains unchanged)

Takamatsu, S.; Katsumata, T.; Inoue, N.; Watanabe, T.; Fujibayashi, Y.; Takeuchi, M. Abnormal biantennary sugar chains are expressed in human chorionic gonadotropin produced in the choriocarcinoma cell line, JEG-3 (2004), Glycoconj. J., 20, 473-481.
Organisms: Homo sapiens
Source tissue: JEG-3 cell; three choriocarcinoma cell lines; placenta
Application: medicine (enzyme activity is elevated in three choriocarcinoma cell lines compared to normal placenta. Activity in JEG-3 cells is 29 times higher than normal)

Ide, Y.; Miyoshi, E.; Nakagawa, T.; Gu, J.; Tanemura, M.; Nishida, T.; Ito, T.; Yamamoto, H.; Kozutsumi, Y.; Taniguchi, N. Aberrant expression of N-acetylglucosaminyltransferase-IVa and IVb (GnT-IVa and b) in pancreatic cancer (2006), Biochem. Biophys. Res. Commun., 341, 478-482.
Organisms: Homo sapiens
Protein: MGAT4A (Q9UM21), MGAT4B (Q9UQ53)
Source tissue: pancreatic cancer cell line (Panc-1, PCI6, MIA PaCa-2, and BxPC3. Down-regulation of GnT-IVa in pancreatic cancer cells is due to an epigenetic abnormality in the gene. When pancreatic cancer cells are treated with 5-aza-C or butyrate, the expression of GnT-IVa is dramatically increased); pancreatic cancer cell line (Panc-1, PCI6, MIA PaCa-2, and BxPC3. Expression of GnT-IVb is increased in pancreatic cancer, compared to normal pancreatic tissues)
Names used: GnT-IVa; GnT-IVb; N-acetylglucosaminyltransferase-IVa; N-acetylglucosaminyltransferase-IVb

Oguri, S.; Yoshida, A.; Minowa, M.T.; Takeuchi, M. Kinetic properties and substrate specificities of two recombinant human N-acetylglucosaminyltransferase-IV isozymes (2006), Glycoconj. J., 23, 473-480.
Organisms: Homo sapiens
Natural substrates and products: UDP-N-acetyl-D-glucosamine + 3-(2-[N-acetyl-beta-D-glucosaminyl]-alpha-D-mannosyl)-beta-D-mannosyl-R -> UDP + 3-(2,4-bis[N-acetyl-beta-D-glucosaminyl]-alpha-D-mannosyl)-beta-D-mannosyl-R (GnT-IVa is primarily responsible for the biosynthesis of complex-type N-glycans); UDP-N-acetyl-D-glucosamine + 3-(2-[N-acetyl-beta-D-glucosaminyl]-alpha-D-mannosyl)-beta-D-mannosyl-R -> UDP + 3-(2,4-bis[N-acetyl-beta-D-glucosaminyl]-alpha-D-mannosyl)-beta-D-mannosyl-R (GnT-IVb might contribute to the basal GnT-IV activity in cells)
Substrates and products: UDP-N-acetyl-D-glucosamine + GlcNAcbeta1-2(GlcNAcbeta1-6)Manalpha1-6(GlcNAcbeta1-2Manalpha1-3)Manbeta1-4GlcNAcbeta1-4GlcNAc-2-aminopyridine -> ? (N-acetylglucosaminyltransferase-IVa); UDP-N-acetyl-D-glucosamine + GlcNAcbeta1-2(GlcNAcbeta1-6)Manalpha1-6(GlcNAcbeta1-2Manalpha1-3)Manbeta1-4GlcNAcbeta1-4GlcNAc-2-aminopyridine -> ? (N-acetylglucosaminyltransferase-IVb); UDP-N-acetyl-D-glucosamine + GlcNAcbeta1-2Manalpha1-3(GlcNAcbeta1-2Manalpha1-6)Manbeta1-4GlcNAcbeta1-4GlcNAc-2-aminopyridine -> ? (N-acetylglucosaminyltransferase-IVa); UDP-N-acetyl-D-glucosamine + GlcNAcbeta1-2Manalpha1-3(GlcNAcbeta1-2Manalpha1-6)Manbeta1-4GlcNAcbeta1-4GlcNAc-2-aminopyridine -> ? (N-acetylglucosaminyltransferase-IVb); UDP-N-acetyl-D-glucosamine + GlcNAcbeta1-2Manalpha1-3(Manalpha1-6)Manbeta1-4GlcNAcbeta1-4GlcNAc-2-aminopyridine -> ? (N-acetylglucosaminyltransferase-IVa); UDP-N-acetyl-D-glucosamine + GlcNAcbeta1-2Manalpha1-3(Manalpha1-6)Manbeta1-4GlcNAcbeta1-4GlcNAc-2-aminopyridine -> ? (N-acetylglucosaminyltransferase-IVb)
KM: 0.118 mM for UDP-N-acetyl-D-glucosamine (37°C, pH 7.5, recombinant full-length N-acetylglucosaminyltransferase-IVa); 0.242 mM for UDP-N-acetyl-D-glucosamine (37°C, pH 7.5, recombinant full-length N-acetylglucosaminyltransferase-IVb); 0.341 mM for UDP-N-acetyl-D-glucosamine (37°C, pH 7.5, recombinant soluble human flag-GnTIVa); 0.358 mM for UDP-N-acetyl-D-glucosamine (37°C, pH 7.5, recombinant soluble human flag-GnTIVa); 0.532 mM for GlcNAcbeta1-2(GlcNAcbeta1-6)Manalpha1-6(GlcNAcbeta1-2Manalpha1-3)Manbeta1-4GlcNAcbeta1-4GlcNAc-2-aminopyridine (37°C, pH 7.5, recombinant full-length N-acetylglucosaminyltransferase-IVa); 0.971 mM for GlcNAcbeta1-2Manalpha1-3(GlcNAcbeta1-2Manalpha1-6)Manbeta1-4GlcNAcbeta1-4GlcNAc-2-aminopyridine (37°C, pH 7.5, recombinant full-length N-acetylglucosaminyltransferase-IVa); 1.04 mM for GlcNAcbeta1-2Man1-3(GlcNAcbeta1-2Manalpha1-6)Manbeta1-4GlcNAcbeta1-4GlcNAc-2-aminopyridine (37°C, pH 7.5, recombinant soluble human flag-GnTIVa); 3.19 mM for GlcNAcbeta1-2Manalpha1-3(Manalpha1-6)Manbeta1-4GlcNAcbeta1-4GlcNAc-2-aminopyridine (37°C, pH 7.5, recombinant full-length N-acetylglucosaminyltransferase-IVa); 3.35 mM for GlcNAcbeta1-2(GlcNAcbeta1-6)Manalpha1-6(GlcNAcbeta1-2Manalpha1-3)Manbeta1-4GlcNAcbeta1-4GlcNAc-2-aminopyridine (37°C, pH 7.5, recombinant full-length N-acetylglucosaminyltransferase-IVb); 5.72 mM for GlcNAcbeta1-2Manalpha1-3(GlcNAcbeta1-2Manalpha1-6)Manbeta1-4GlcNAcbeta1-4GlcNAc-2-aminopyridine (37°C, pH 7.5, recombinant full-length N-acetylglucosaminyltransferase-IVb); 6.94 mM for GlcNAcbeta1-2Man1-3(GlcNAcbeta1-2Manalpha1-6)Manbeta1-4GlcNAcbeta1-4GlcNAc-2-aminopyridine (37°C, pH 7.5, recombinant soluble human flag-GnTIVa); 10.5 mM for GlcNAcbeta1-2Manalpha1-3(Manalpha1-6)Manbeta1-4GlcNAcbeta1-4GlcNAc-2-aminopyridine (37°C, pH 7.5, recombinant full-length N-acetylglucosaminyltransferase-IVb)
Cloning: recombinant full-length enzyme and soluble truncated form tagged with FLAG sequence at the N-terminus. expressed in COS7 cells, N-acetylglucosaminyltransferase-IVa; recombinant full-length enzyme and soluble truncated form tagged with FLAG sequence at the N-terminus. expressed in COS7 cells, N-acetylglucosaminyltransferase-IVb
Names used: GnT-IVb; GnTIVa; N-acetylglucosaminyltransferase-IVa; N-acetylglucosaminyltransferase-IVb

Kim, N.Y.; Kim, H.G.; Kim, Y.H.; Chung, I.S.; Yang, J.M. Expression and characterization of human N-acetylglucosaminyltransferases and alpha2,3-sialyltransferase in insect cells for in vitro glycosylation of recombinant erythropoietin (2008), J. Microbiol. Biotechnol., 18, 383-391.
Organisms: Homo sapiens
Substrates and products: UDP-N-acetyl-D-glucosamine + GlcNAcbeta1-2Manalpha1-3(GlcNAcbeta1-2Manalpha1-6)Manbeta1-4GlcNAcbeta1-4GlcNAc-2-aminopyridine -> UDP + ?
Molecular weight: 66000 Da (SDS-PAGE)
Cloning: expressed in Spodoptera frugiperda and Trichoplusia ni cells by using a baculovirus expression vector
Purification: IgG Sepharose resin column chromatography
Names used: GnT IV; N-acetylglucosaminyltransferase IV

Kudo, T.; Nakagawa, H.; Takahashi, M.; Hamaguchi, J.; Kamiyama, N.; Yokoo, H.; Nakanishi, K.; Nakagawa, T.; Kamiyama, T.; Deguchi, K.; Nishimura, S.; Todo, S. N-glycan alterations are associated with drug resistance in human hepatocellular carcinoma (2007), Mol. Cancer, 6, 32.
Organisms: Homo sapiens
Protein: MGAT4A (Q9UM21), MGAT4B (Q9UQ53)
Source tissue: hepatoma HLE cell (in epirubicin-resistant HLE cells, GnT-IVa expression is decreased); hepatoma HLE cell (in epirubicin-resistant HLE cells, GnT-IVb expression is increased)
Names used: (GnT)-IVa; (GnT)-IVb

Takamatsu, S.; Antonopoulos, A.; Ohtsubo, K.; Ditto, D.; Chiba, Y.; Le, D.T.; Morris, H.R.; Haslam, S.M.; Dell, A.; Marth, J.D.; Taniguchi, N. Physiological and glycomic characterization of N-acetylglucosaminyltransferase-IVa and -IVb double deficient mice (2010), Glycobiology, 20, 485-497.
Organisms: Mus musculus
Substrates and products: UDP-N-acetyl-D-glucosamine + GlcNAcbeta1-2Manalpha1-6(GlcNAcbeta1-2Manalpha1-3)Manbeta1-4GlcNAcbeta1-4GlcNAc-2-aminopyridine -> ? (isozyme GnT-IVb has about 30% activity of isozyme GnT-IVa)
Function: malfunction (isozyme GnT-IVb deficiency shows mild phenotypic alterations in hematopoietic cell populations and hemostasis, GnT-IVa/-IVb double deficiency completely abolishes GnT-IV activity that results in the disappearance of the GlcNAcbeta1-4 branch on the Manalpha1-3 arm)
Source tissue: adrenal gland; bone marrow; brain; colon; heart; kidney; liver; lung; lymph node; in wild type mice, GnT-IVa expression is restricted to gastrointestinal tissues, whereas GnT-IVb is broadly expressed among organs; muscle; ovary; pancreas; small intestine; spleen; stomach; testis; thymus; uterus
Names used: GnT-IVa (isozyme); GnT-IVb (isozyme); N-acetylglucosaminyltransferase-IVa (isozyme); N-acetylglucosaminyltransferase-IVb (isozyme)

Fan, J.; Wang, S.; Yu, S.; He, J.; Zheng, W.; Zhang, J. N-acetylglucosaminyltransferase IVa regulates metastatic potential of mouse hepatocarcinoma cells through glycosylation of CD147 (2012), Glycoconj. J., 29, 323-334.
Organisms: Mus musculus
Function: physiological function (the enzyme acts in migration and metastasis of mouse hepatocarcinoma cells through altering the glycosylation of CD147)
Source tissue: Hca-F cell; HEPA 1-6 cell; hepatoma cell
Names used: GnT-IVa; Mgat4a; N-acetylglucosaminyltransferase-IVa

Nagels, B.; Van Damme, E.J.; Pabst, M.; Callewaert, N.; Weterings, K. Production of complex multiantennary N-glycans in Nicotiana benthamiana plants (2011), Plant Physiol., 155, 1103-1112.
Organisms: Homo sapiens
Substrates and products: UDP-N-acetyl-D-glucosamine + biantennary N-glycan -> ? (the enzyme transfers a N-acetyl-D-glucosamine from UDP-N-acetyl-D-glucosamine to the biantennary oligosaccharide and produces triantennary N-glycans with a beta1,4-N-acetyl-D-glucosamine on the alpha1,3-Man arm)
Cloning: expressed in Nicotiana benthamiana
Names used: alpha1,3-mannosyl-beta1,4-N-acetylglucosaminyltransferase IV; GnT-IVa (isoform); GnT-IVb (isoform)

Ohtsubo, K. Biological significance of N-acetylglucosaminyltransferase-IV-mediated protein glycosylation on the homeostasis of cellular physiological functions (2011), Trends Glycosci. Glycotechnol., 23, 103-105.
Organisms: Bos taurus, Homo sapiens
Function: metabolism (N-acetylglucosaminyltransferase-IV synthesizes the GlcNAcbeta(1-4) branch structure on the Manalpha(1-3) arm of N-glycan core, and is essential for the production of multiantennary N-glycans cooperatively with N-acetylglucosaminyltransferase-V) [Homo sapiens, Bos taurus]
Expression: down-regulated (Mgat4a expression levels are significantly reduced in the pancreatic beta cells of type 2 diabetes patients) [Bos taurus]; up-regulated (Mgat4a expression is induced under hypoxic conditions. Isoform GnT-IVa expression is aberrantly up-regulated in some type of tumor cells) [Bos taurus]
Source tissue: choriocarcinoma cell [Homo sapiens, Bos taurus]; gastrointestinal tract (isoform GnT-IVa is highly restricted in gastrointestinal organs and peripheral blood leukocytes) [Bos taurus]; leukocyte (isoform GnT-IVa is highly restricted in gastrointestinal organs and peripheral blood leukocytes) [Bos taurus]; isoform GnT-IVb is ubiquitously and constitutively expressed among tissues [Homo sapiens]; peripheral blood [Bos taurus]
Names used: GnT-IVa (iozyme) [Bos taurus]; GnT-IVb (iozyme) [Homo sapiens]; Mgat4a [Bos taurus]; Mgat4b [Homo sapiens]; N-acetylglucosaminyltransferase-IV [Homo sapiens, Bos taurus]

Nie, H.; Liu, X.; Zhang, Y.; Li, T.; Zhan, C.; Huo, W.; He, A.; Yao, Y.; Jin, Y.; Qu, Y.; Sun, X.L.; Li, Y. Specific N-glycans of hepatocellular carcinoma cell surface and the abnormal increase of core-alpha-1,6-fucosylated triantennary Glycan via N-acetylglucosaminyltransferases-IVa regulation (2015), Sci. Rep., 5, 16007.
Organisms: Homo sapiens
Protein: MGAT4A (Q9UM21) (gene MGAT4A)
Function: malfunction (aberrant glycosylation of the cell surface is associated with the malignant transformation of normal cells. Tumor-cell-surface glycans are closely associated with tumor-cell migration, adhesion, and metastasis4, profiling of specific cell surface N-glycans in hepatocellular carcinoma with clinical tissues (88 tumor and adjacent normal tissues) and the corresponding serum samples of hepatocellular carcinoma patients, overview. The level of core-alpha-1,6-fucosylated triantennary glycan (NA3Fb) increases both on the cell surface and in the serum samples of hepatocellular carcinoma patients, and mRNA and protein expression of N-acetylglucosaminyltransferase IVa (GnT-IVa), which is related to the synthesis of the NA3Fb, is substantially increased in hepatocellular carcinoma tissues. Knockdown of GnT-IVa leads to a decreased level of NA3Fb and decreased ability of invasion and migration in HCC cells. The high expression of GnT-IVa is the cause of the abnormal increase of NA3Fb on the HCC cell surface, which regulates cell migration); physiological function (the enzyme is involved in synthesis of tetra-antennary N-linked glycans. Cell surface glycans play an important role in intercellular and intracellular processes, including cell adhesion and development, cell recognition, and cancer development and metastasis. Changes in cell surface glycosylation modulate cellular activity)
Source tissue: Hep-G2 cell; hepatocellular carcinoma cell (high expression of GnT-IVa, profiles and structures of the cell-surface N-glycan of hepatocellular carcinoma cells, high levels of NA3Fb, a core-alpha-1,6-fucosylated triantennary glycan, overview)
Variants: knockdown of GnT-IVa in 1668 cells and HepG2 cells by transfection with GnT-IVa shRNA. The level of NA3Fb decreases and M8 increases in knockdown GnT-IVa/1668 cells compared with GnT-IVa/NC after 48 h transfection. The scratch healing rates of the GnT-IVa/1668 group decreases more than the GnT-IVa/NC group. High expression of GnT-IVa leads to a higher level of NA3Fb in the HCC cell surface, and the downregulation of GnT-IVa may modulate cell invasion and migration through NA3Fb glycan
Cloning: gene MGAT4A, expression analysis
Names used: GnT-IVa; N-acetylglucosaminyltransferase IVa

Nishino, K.; Yamamoto, E.; Niimi, K.; Sekiya, Y.; Yamashita, Y.; Kikkawa, F. N-acetylglucosaminyltransferase IVa promotes invasion of choriocarcinoma (2017), Oncol. Rep., 38, 440-448 .
Organisms: Homo sapiens
Protein: MGAT4A (Q9UM21)
Natural substrates and products: UDP-N-acetyl-alpha-D-glucosamine + beta-D-GlcNAc-(1->2)-alpha-D-Man-(1->3)-[beta-D-GlcNAc-(1->2)-alpha-D-Man-(1->6)]-beta-D-Man-(1->4)-beta-D-GlcNAc-(1->4)-beta-D-GlcNAc-N-Asn-[lysosome-associated membrane glycoprotein 2] -> UDP + beta-D-GlcNAc-(1->2)-[beta-D-GlcNAc-(1->4)]-alpha-D-Man-(1->3)-[beta-D-GlcNAc-(1->2)-alpha-D-Man-(1->6)]-beta-D-Man-(1->4)-beta-D-GlcNAc-(1->4)-beta-D-GlcNAc-N-Asn-[lysosome-associated membrane glycoprotein 2] (i.e. LAMP-2, LAMP-2 has 16 N-glycans which play crucial roles in cell adhesion to ECM and metastasis of cancer cells because N-glycans configure cell surface ligands of cancer cells for galectin-1, galectin-3, and selectins on extracellular matrix or the membranes of the counter cell); UDP-N-acetyl-alpha-D-glucosamine + beta-D-GlcNAc-(1->2)-alpha-D-Man-(1->3)-[beta-D-GlcNAc-(1->2)-alpha-D-Man-(1->6)]-beta-D-Man-(1->4)-beta-D-GlcNAc-(1->4)-beta-D-GlcNAc-N-Asn-[protein] -> UDP + beta-D-GlcNAc-(1->2)-[beta-D-GlcNAc-(1->4)]-alpha-D-Man-(1->3)-[beta-D-GlcNAc-(1->2)-alpha-D-Man-(1->6)]-beta-D-Man-(1->4)-beta-D-GlcNAc-(1->4)-beta-D-GlcNAc-N-Asn-[protein]
Substrates and products: UDP-N-acetyl-alpha-D-glucosamine + beta-D-GlcNAc-(1->2)-alpha-D-Man-(1->3)-[beta-D-GlcNAc-(1->2)-alpha-D-Man-(1->6)]-beta-D-Man-(1->4)-beta-D-GlcNAc-(1->4)-beta-D-GlcNAc-N-Asn-[integrin beta1] -> UDP + beta-D-GlcNAc-(1->2)-[beta-D-GlcNAc-(1->4)]-alpha-D-Man-(1->3)-[beta-D-GlcNAc-(1->2)-alpha-D-Man-(1->6)]-beta-D-Man-(1->4)-beta-D-GlcNAc-(1->4)-beta-D-GlcNAc-N-Asn-[integrin beta1]; UDP-N-acetyl-alpha-D-glucosamine + beta-D-GlcNAc-(1->2)-alpha-D-Man-(1->3)-[beta-D-GlcNAc-(1->2)-alpha-D-Man-(1->6)]-beta-D-Man-(1->4)-beta-D-GlcNAc-(1->4)-beta-D-GlcNAc-N-Asn-[lysosome-associated membrane glycoprotein 2] -> UDP + beta-D-GlcNAc-(1->2)-[beta-D-GlcNAc-(1->4)]-alpha-D-Man-(1->3)-[beta-D-GlcNAc-(1->2)-alpha-D-Man-(1->6)]-beta-D-Man-(1->4)-beta-D-GlcNAc-(1->4)-beta-D-GlcNAc-N-Asn-[lysosome-associated membrane glycoprotein 2] (i.e. LAMP-2)
Function: malfunction (GnT-IVa overexpression increases cell adhesion, migration and invasion abilities of Jar cells. GnT-IVa overexpression increases cellular interaction with ECM as demonstrated by the relative adhesion rates of mock cells and Jar-GnT4a cells on fibronectin, collagen type I and collagen type IV. GnT-IVa knockdown in choriocarcinoma cells suppresses migration and invasion and decreases cellular adhesion to extracellular matrix); physiological function (N-acetylglucosaminyltransferase IV (GnT-IV) is a glycosyltransferase which catalyses the formation of beta1,4GlcNAc branches on the mannose core of N-glycans. beta1,4GlcNAc branches on human chorionic gonadotropin (hCG) are detected in GTN but not in normal pregnancy or hydatidiform mole. N-acetylglucosaminyltransferase IVa promotes invasion of choriocarcinoma. Identification of target proteins for GnT-IVa glycosylation which contribute to the malignancy of choriocarcinoma, overview. GnT-IVa overexpression increases highly branched N-glycans on integrin beta1. Highly branched N-glycans resulting from the action of GnT-IVa are strongly detected in invasive mole and choriocarcinoma, in proportion to the GnT-IVa protein expression. GnT-IVa may play an important role in accelerating the malignancy of choriocarcinoma through addition of beta1,4GlcNAc branches to the N-glycans on some proteins)
Source tissue: choriocarcinoma cell; Jar-GnT4a cell; trophoblast
Variants: establishment of a choriocarcinoma cell line with GnT-IVa overexpression (Jar-GnT4a), and examination of its malignant potential and target proteins for GnT-IVa glycosylation. GnT-IVa overexpression increases the cell migration and invasion (2.5 and 1.4fold) as well as the ability to adhere to the extracellular matrix (ECM) components, including fibronectin and collagen type I and IV. The tumour formation potential of Jar-GnT4a in mice is significantly higher than that of control, and the cumulative survival rate of mice with Jar-GnT4a is relatively lower than those with control. Immunoprecipitation studies show that beta1,4GlcNAc branches of N-glycans on integrin beta1 in choriocarcinoma cells are increased by GnT-IVa overexpression
Names used: GnT-IV; GnT-IVa; Mgat4a; N-acetylglucosaminyltransferase IV